Reaction: Na(+) [side 1] + (2R,3R)-tartrate [side 1] = Na(+) [side 2] + (2R,3R)-tartrate [side 2]
Mass and charge balanced. Transport between compartments.

The same reaction in each source database:
- ModelSEED: Tartrate [outside] + Na+ [outside] = Tartrate [inside] + Na+ [inside]

Names: Na:L-Tartrate symport; TARTRLt4

Source identifiers: ModelSEED rxn30526
MetaNetX MNXR179254
